diethyl phthalate
Leptuca pugilator, Comparative Toxicogenomics Database, MeSH C007379

Diethyl phthalate results in decreased activity of protein:
- CTBS (PMID 10190035)
